FAD-linked oxidoreductase afoF (gene AFOF, UniProt Q5BEJ5, HMDBP13604); also called Asperfuranone biosynthesis protein B

Organism: Aspergillus nidulans FGSC A4
EC: 1.-.-.-
Specific function: FAD-linked oxidoreductase; part of the gene cluster that mediates the biosynthesis of asperfuranone, a probable antitumor agent (PubMed:19199437). The polyketide synthase afoG is responsible for producing the 3,5-dimethyloctadienone moiety from acetyl-CoA, three malonyl-CoA, and two S-adenosyl methionines (SAM) (PubMed:19199437). The 3,5-dimethyloctadienone moiety is then loaded onto the SAT domain of afoE and extended with four malonyl-CoA and one SAM, which leads to the formation of 2,4-dihydroxy-6-(5,7-dimethyl-2-oxo-trans-3-trans-5-nonadienyl)-3-methylbenzaldehyde (compound 2) after reductive release and aldol condensation (PubMed:19199437). AfoD is the next enzyme in the biosynthesis sequence and hydroxylates the side chain at the benzylic position of compound 2 (PubMed:19199437). After benzylic hydroxylation, a furan ring is formed after five-member ring hemiacetal formation and water elimination (PubMed:19199437). AfoF and afoC are proposed to oxidize the R-diketone proton and to reduce the unconjugated carbonyl group, respectively, to generate asperfuranone (PubMed:19199437). Since no intermediates could be isolated from afoF and afoC deletants, the sequence of these two enzymes is not fully understood (PubMed:19199437). Moreover, since afoC deletant still produces a small amount of asperfuranone, other endogenous oxidoreductases might catalyze the same reaction with much less efficiency (PubMed:19199437).
Domains: FAD_binding_4 (PF01565), BBE (PF08031)

Associated metabolites:
Hemiacetal

Gene Ontology:
Biological process: asperfuranone biosynthetic process
Cellular component: extracellular region
Molecular function: oxidoreductase activity; FAD binding

References:
PMID 16372000, PMID 19146970, PMID 19199437, PMID 20148857